Dimethylallyl diphosphate biosynthesis in Salmonella arizonae (strain ATCC BAA-731 / CDC346-86 / RSK2980)

Class: Isoprenoid biosynthesis

Sub-pathway: dimethylallyl diphosphate from (2E)-4-hydroxy-3-methylbutenyl diphosphate
Step 1 of 1: 4-hydroxy-3-methylbut-2-enyl diphosphate reductase, gene ispH (SARI_02945), UniProt A9MR43, EC 1.17.7.4
  isopentenyl diphosphate + 2 oxidized [2Fe-2S]-[ferredoxin] + H2O = (2E)-4-hydroxy-3-methylbut-2-enyl diphosphate + 2 reduced [2Fe-2S]-[ferredoxin] + 2 H(+) [RHEA:24488]
  dimethylallyl diphosphate + 2 oxidized [2Fe-2S]-[ferredoxin] + H2O = (2E)-4-hydroxy-3-methylbut-2-enyl diphosphate + 2 reduced [2Fe-2S]-[ferredoxin] + 2 H(+) [RHEA:24825]
  Cofactors: [4Fe-4S] cluster
  Evidence for the pathway: by sequence model

Sub-pathway: dimethylallyl diphosphate from isopentenyl diphosphate
Step 1 of 1: Isopentenyl-diphosphate Delta-isomerase, gene idi (SARI_04611), UniProt A9MRI5, EC 5.3.3.2
  isopentenyl diphosphate = dimethylallyl diphosphate [RHEA:23284]
  Cofactors: Mg(2+), Mn(2+)
  Location: Cytoplasm
  Evidence for the pathway: by sequence model
